Lipid-Based Molecules on Signaling Pathways in Autism Spectrum Disorder
Lipid-Based Molecules on Signaling Pathways in Autism Spectrum Disorder. Kunio Yui, et al. Int J Mol Sci. 2022 Sep;23(17):9803. PMC9456412, F2

Cyclooxygenases 1 and 2 (COX-1 and COX-2), which are key enzymes in the conversion of arachidonic acid into bioactive prostanoids play a central role in the inflammatory cascade. Prostaglandin families (postaglandin J2) are endogenous toxic products of cyclooxygenases, and because their levels are significantly increased upon brain injury, they are actively involved in neuronal dysfunction induced by pro-inflammatory stimuli. The line of evidence indicates an important interplay between the cannabinoid receptor type 1 (CB1) and cannabinoid receptor type 2 (CB2) and endocannabinoids (ECB) are key inflammatory and redox-dependent processes. The endocannobinoid system (ECS) may also control oxidative stress by directly or indirectly modulating CB1 and CB2 signaling or CB receptor-independent processes via COX-2-dependent eicosanoid pathway. Modulation of cellular redox homeostasis is induced by the ECS. The reactive oxygen species (ROS) act as second messengers and exert oxidative activity to influence immune, inflammatory, and other signaling processes.

Possible Homo sapiens genes, matched automatically to the figure's text: MT-CO1, MT-CO2, PGF
Possible Mus musculus genes, matched automatically to the figure's text: mt-Co1, mt-Co2, Pgf
